Organism: Mus musculus
Source: CORUM 5.0

Subunits:
Dmd
Dtna
Dtnb
Snta1

Complex: Dystrobrevin-syntrophin complex, brain-derived